Organism: Homo sapiens
EC: 6.1.1.15

Reactions catalysed:
Adenosine triphosphate + L-Proline + tRNA(Pro) => L-Prolyl-tRNA(Pro) + Adenosine monophosphate + Pyrophosphate

Enzyme or complex: Probable proline--tRNA ligase, mitochondrial (PARS2, UniProt Q7L3T8)